Reaction: PMF (MNXM01) [side 1] + lactose (MNXM1104432) [side 2] = PMF (MNXM01) [side 2] + lactose (MNXM1104432) [side 1]
Mass and charge balanced. Transport between compartments.
Compounds:
- PMF (MNXM01; mnx:PMF), H, charge 1, SMILES [H+]
- lactose (MNXM1104432; chebi:17716), C12H22O11, charge 0, SMILES OC[C@H]1O[C@@H](O[C@H]2[C@H](O)[C@@H](O)C(O)O[C@@H]2CO)[C@H](O)[C@@H](O)[C@H]1O

The same reaction in each source database:
- BiGG: H+ [cytosol] + Lactose C12H22O11 [periplasm] = Lactose C12H22O11 [cytosol] + H+ [periplasm]
- Rhea: lactose(in) + H(+)(out) = lactose(out) + H(+)(in)

Names: Lactose transport via proton aniport (periplasm)

Source identifiers: BiGG LCTSt3ipp, Rhea 28863
MetaNetX MNXR188318
